MNXR187741: trans-cinnamate 4-monooxygenase

Reaction: (E)-4-coumarate (MNXM1370019) + Flavin (MNXM729101) + H2O (WATER) = (E)-cinnamate (MNXM1371727) + Reduced flavin (MNXM728242) + O2 (MNXM735438)
Not balanced or not checked.
Compounds:
- (E)-4-coumarate (MNXM1370019; chebi:12876), C9H7O3, charge -1, SMILES O=C([O-])/C=C/C1=CC=C(O)C=C1
- Flavin (MNXM729101; seedM:cpd11630), C12H9N4O2*, charge 0, SMILES [*]N1C2=CC(C)=C(C)C=C2N=C2C(=O)NC(=O)N=C21
- H2O (WATER; mnx:WATER), H2O, charge 0, SMILES [H]O[H]
- (E)-cinnamate (MNXM1371727; chebi:15669), C9H7O2, charge -1, SMILES O=C([O-])/C=C/C1=CC=CC=C1
- Reduced flavin (MNXM728242; seedM:cpd21035), C12H11N4O2*, charge 0, SMILES [*]N1C2=CC(C)=C(C)C=C2NC2C(=O)NC(=O)N=C21
- O2 (MNXM735438; chebi:15379), O2, charge 0, SMILES O=O
EC numbers: 1.14.14.91 (trans-cinnamate 4-monooxygenase)

The same reaction in each source database:
- ModelSEED rxn47970: O2 + (E)-Cinnamate + Reduced flavin = H2O + H+ + 4-Coumarate + Flavin
